Leukotriene B4 biosynthesis in Botrytis cinerea (strain B05.10) (Noble rot fungus) (Botryotinia fuckeliana)

Class: Lipid metabolism

Member: Leukotriene A-4 hydrolase homolog, gene BC1G_09514, UniProt A6SAG8, EC 3.3.2.6
  leukotriene A4 + H2O = leukotriene B4 [RHEA:22324]
  Cofactors: Zn(2+)
  Location: Cytoplasm. Nucleus
  Function: Aminopeptidase that preferentially cleaves tripeptides. Also has low epoxide hydrolase activity (in vitro). Can hydrolyze an epoxide moiety of LTA(4) to form LTB(4) (in vitro) (By similarity).
